Fecal microbiota transplantation protects rotenone-induced Parkinson’s disease mice via suppressing inflammation mediated by the lipopolysaccharide-TLR4 signaling pathway through the microbiota-gut-brain axis
Fecal microbiota transplantation protects rotenone-induced Parkinson’s disease mice via suppressing inflammation mediated by the lipopolysaccharide-TLR4 signaling pathway through the microbiota-gut-brain axis. Zhe Zhao, et al. Microbiome. 2021;9:226. PMC8597301, F8

Schematic diagram of the protective effects of FMT administration on the rotenone-induced PD mouse model through the microbiota-gut-brain axis. Briefly, FMT treatment restores the gut microbiota dysbiosis induced by rotenone, which decreases the generation of pathogenic LPS in the gut and inhibits the intestinal inflammation by downregulating the TLR4 signaling pathway. Then, the reduced intestinal barrier permeability decreases the leakage of microbes, LPS, and pro-inflammatory cytokines (e.g., TNF-α, IL-1β, and IL-6) into the systemic circulation. As a consequence of reduced systemic inflammation, lower levels of LPS and pro-inflammatory cytokines get access to the SN across the BBB, which inhibits neuroinflammation (activated astrocytes and microglia) through suppressing LPS-TLR4 signaling pathway activation in the SN. Eventually, the dopaminergic neuronal death is attenuated in the SN. This diagram demonstrates that FMT treatment can correct the gut microbiota dysbiosis and ameliorate the rotenone-induced PD mouse model, in which suppression of the inflammation mediated by the LPS-TLR4 signaling pathway both in the gut and the brain possibly plays a significant role. Further, it is shown that microbiota dysbiosis is involved in the genesis of PD via the microbiota-gut-brain axis

Automatic matches of the figure's words to Homo sapiens gene names (unchecked): MICE, MYD88, TLR4
